LPCAT4 (Homo sapiens): relations recorded in HumanCyc
The pairs below are inferred automatically from reactions and complexes. Any citations are for those, not for the pair itself.

LPCAT4 catalyses a step that follows the step catalysed by AGK; ENPP2 [PMID 14998370]; LCAT; OC90; PLA2G10; PLA2G12A; PLA2G1B [PMID 6352085]; PLA2G2A [PMID 1904318, 2925608, 2925633, 8083230, 9212163, 9417066 and 33 more]; PLA2G2D; PLA2G2E; PLA2G2F [PMID 9212163, 9461603, 12359733, 15367102, 15485873, 16243729 and 10 more]; PLA2G3; PLA2G4A [PMID 1904318, 2002059, 2925608, 2925633, 8083230, 9212163 and 34 more]; PLA2G4B [PMID 1904318, 2925608, 2925633, 8083230, 9212163, 9417066 and 33 more]; PLA2G4C [PMID 1904318, 2925608, 8083230, 9417066, 9705332, 10085124 and 21 more]; PLA2G4D [PMID 1904318, 2925608, 2925633, 8083230, 9212163, 9417066 and 33 more]; PLA2G4E [PMID 2925633, 9417066, 10092647, 10336645, 12359733, 15695510 and 16 more]; PLA2G4F [PMID 1904318, 2925608, 2925633, 8083230, 9417066, 9705332 and 24 more]; PLA2G5; PLA2G6 [PMID 1904318, 2925608, 2925633, 8083230, 9417066, 9705332 and 23 more]; PLAAT3 [PMID 1904318, 2925608, 2925633, 8083230, 9417066, 9705332 and 24 more]; PLB1; PNPLA8 [PMID 1904318, 2925608, 2925633, 8083230, 9417066, 9705332 and 23 more].
LPCAT4 catalyses a step that precedes the step catalysed by AACS [PMID 7061490, 9212163, 9461603, 12623130, 15367102, 15485873 and 18 more]; ABCB1 [PMID 8898203]; ABCB4; ABHD14B [PMID 31478652]; ACAA1 [PMID 6766863, 11330072]; ACAA2 [PMID 18371312]; ACAT1 [PMID 5725512, 17371050]; ACAT2 [PMID 15733928]; ACLY [PMID 1371749, 9212163, 9461603, 15367102, 15485873, 16243729 and 22 more]; ACSBG1 [PMID 9212163, 9461603, 10954726, 12975357, 15367102, 15485873 and 17 more]; ACSBG2 [PMID 9212163, 9461603, 10954726, 12975357, 15367102, 15485873 and 17 more]; ACSF3 [PMID 21846720]; ACSL1 [PMID 9212163, 9461603, 10548543, 15367102, 15485873, 16243729 and 17 more]; ACSL3 [PMID 9212163, 9461603, 10548543, 11889465, 12525535, 15367102 and 21 more]; ACSL6 [PMID 9212163, 9461603, 10548543, 15367102, 15485873, 15655248 and 18 more]; ACSM1 [PMID 10434065, 11470804]; ACSM3; ACSM4; ACSM5; ACSM6; ACSS1; ACSS2 [PMID 9212163, 9461603, 10843999, 15367102, 15485873, 16243729 and 15 more]; ACSS3; ALDH1B1; ALDH3A1.
LPCAT4 catalyses a step that precedes the step catalysed by ALDH3B1; ALDH3B2; ALDH6A1 [PMID 1527093, 10947204]; BCKDHA [PMID 2365818, 3718468, 9621512]; BCKDHB [PMID 2365818, 3718468, 9621512]; CPT1A [PMID 9691089]; CPT1B [PMID 9344464]; CPT1C; CPT2 [PMID 1528846]; DBT [PMID 2365818, 3718468, 9621512]; DHTKD1 [PMID 23141293]; DLD [PMID 2365818, 3718468, 9621512]; HADHB [PMID 7639525]; LCAT; LRAT [PMID 9920938]; OC90; PLA2G10; PLA2G12A; PLA2G1B [PMID 6352085]; PLA2G2A [PMID 1904318, 2925608, 2925633, 8083230, 9212163, 9417066 and 33 more]; PLA2G2D; PLA2G2E; PLA2G2F [PMID 9212163, 9461603, 12359733, 15367102, 15485873, 16243729 and 10 more]; PLA2G3; PLA2G4A [PMID 1904318, 2002059, 2925608, 2925633, 3346321, 8083230 and 39 more].
LPCAT4 catalyses a step that precedes the step catalysed by PLA2G4B [PMID 1904318, 2925608, 2925633, 8083230, 9212163, 9417066 and 33 more]; PLA2G4C [PMID 1904318, 2925608, 8083230, 9417066, 9705332, 10085124 and 21 more]; PLA2G4D [PMID 1904318, 2925608, 2925633, 8083230, 9212163, 9417066 and 33 more]; PLA2G4E [PMID 2925633, 9417066, 10092647, 10336645, 12359733, 15695510 and 16 more]; PLA2G4F [PMID 1904318, 2925608, 2925633, 8083230, 9417066, 9705332 and 24 more]; PLA2G5; PLA2G6 [PMID 1904318, 2925608, 2925633, 3346321, 8083230, 8228618 and 28 more]; PLAAT1 [PMID 16243729, 16704971, 16864775, 17182612, 18195019, 18287005 and 7 more]; PLAAT2 [PMID 16243729, 16704971, 16864775, 17182612, 18195019, 18287005 and 7 more]; PLAAT3 [PMID 1904318, 2925608, 2925633, 8083230, 9417066, 9705332 and 26 more]; PLAAT4 [PMID 16243729, 16704971, 16864775, 17182612, 18195019, 18287005 and 7 more]; PLAAT5 [PMID 16243729, 16704971, 16864775, 17182612, 18195019, 18287005 and 8 more]; PLB1; PLD1 [PMID 8530346, 9140189, 9582313, 9761774, 16243729, 16704971 and 6 more]; PLD2 [PMID 8530346, 9140189, 9582313, 9761774, 16243729, 16704971 and 5 more]; PLD3 [PMID 8530346, 9140189, 9761774, 16243729, 16704971, 16864775 and 4 more]; PLD4 [PMID 8530346, 9140189, 9761774, 16243729, 16704971, 16864775 and 4 more]; PLD6 [PMID 8530346, 9140189, 9761774, 16243729, 16704971, 16864775 and 4 more]; PNPLA8 [PMID 1904318, 2925608, 2925633, 8083230, 9417066, 9705332 and 23 more]; PTDSS1 [PMID 9642289, 16243729, 16704971, 16864775, 17182612, 18195019 and 3 more]; SAMD8; SCP2 [PMID 10706581]; SGMS1 [PMID 17449912]; SGMS2; SLC27A2 [PMID 9212163, 9461603, 10198260, 10479480, 10749848, 11980911 and 20 more].
LPCAT4 catalyses a step that precedes the step catalysed by SLC27A4 [PMID 15653672]; SLC27A5 [PMID 9212163, 9461603, 10479480, 10749848, 11980911, 15367102 and 17 more].
LPCAT4 controls consumption of 1-O-acyl-sn-glycero-3-phosphocholine(1+) [PMID 16243729, 16704971, 16864775, 17182612, 18195019, 18458083 and 1 more].
LPCAT4 controls production of 1,2-diacyl-sn-glycero-3-phosphocholine(1+).